Curated lipid reactions of one Rattus norvegicus enzyme (SwissLipids):

1. (5Z,8Z,11Z,14Z,17Z)-eicosapentaenoate + O2 + reduced-[NADPH--hemoprotein reductase] => (17R,18S)-epoxy-(5Z,8Z,11Z,14Z)-eicosatetraenoate + H2O + H+ + oxidized-[NADPH--hemoprotein reductase] (RHEA:39780)
2. 1 O2 + 1 (5Z,8Z,11Z,14Z,17Z)-eicosapentaenoate + 1 FMNH2 => 1 FMN + 1 H2O + 1 8,9-epoxy-(5Z,11Z,14Z,17Z)-eicosatetraenoate + 1 H+ (RHEA:52169)
3. 1 (5Z,8Z,11Z,14Z,17Z)-eicosapentaenoate + 1 FMNH2 + 1 O2 => 1 FMN + 1 H2O + 1 H+ + 1 11,12-epoxy-(5Z,8Z,14Z,17Z)-eicosatetraenoate (RHEA:52173)
4. 1 O2 + 1 FMNH2 + 1 (5Z,8Z,11Z,14Z,17Z)-eicosapentaenoate => 1 H+ + 1 14,15-epoxy-(5Z,8Z,11Z,17Z)-eicosatetraenoate + 1 FMN + 1 H2O (RHEA:52177)
5. (5Z,8Z,11Z,14Z,17Z)-eicosapentaenoate + O2 + reduced [NADPH—hemoprotein reductase] => (17S,18R)-epoxy-(5Z,8Z,11Z,14Z)-eicosatetraenoate + H2O + H+ + oxidized [NADPH—hemoprotein reductase] (RHEA:39784)

The entry described above is Cyp2c11 (Cytochrome P450 2C11, P08683), Rattus norvegicus.